Caption: PLA2 may mediate excitotoxicity, cerebrovascular dysfunction and oxidative stress in AD. Aβ leads to increases in intracellular Ca2+ and activation of kinases in the ERK/MAPK pathway. GIVA-PLA2 activity and access to its phospholipid substrate is increased by Ca2+ binding to its C2 domain and phosphorylation by ERK/MAPK kinases. Increased GIVA-PLA2 activity increases AA release from membrane phospholipids. AA can increase neuronal excitability, presumably by elevating surface levels of AMPARs and NMDARs. AA and its metabolites are diffusible and can affect neighboring neurons to increase network excitability and blood vessels to cause cerebrovascular dysfunction. They can also lead to excessive production of reactive oxygen species leading to oxidative stress.
Paper: Phospholipase A2 and Arachidonic Acid in Alzheimer’s Disease. Rene O. Sanchez-Mejia, et al. Biochim Biophys Acta. ;1801(8):784-790. PMC3024142, F2
Pathway figure: PLA2 may mediate excitotoxicity, cerebrovascular dysfunction and oxidative stress in AD
